cadmium nitrate
Drosophila melanogaster, Comparative Toxicogenomics Database, MeSH C035196

Cadmium nitrate results in increased expression of mRNA:
- Hsp22 (PMID 16083854)
